Structure of cisplatin and nephrotoxic haloalkenes and proposed metabolism of cisplatin to a nephrotoxin
Inhibition of γ-Glutamyl Transpeptidase or Cysteine S-Conjugate β-Lyase Activity Blocks the Nephrotoxicity of Cisplatin in Mice. DANYELLE M. TOWNSEND, et al. J Pharmacol Exp Ther. 2002 Jan;300(1):142-148. PMC6522257, Fig. 1

Structure of cisplatin and nephrotoxic haloalkenes and proposed metabolism of cisplatin to a nephrotoxin. A, the structure of cisplatin and two nephrotoxic haloalkenes: trichloroethene and hexachloro-1,3-butadiene. B, the proposed pathway for the metabolism of cisplatin to a nephrotoxin. The pathway is based on the metabolic pathway through which the haloalkenes are activated to nephrotoxins. The first step is the conjugation to glutathione, followed by the cleavage by GGT to a cysteinyl-glycine conjugate, the cleavage by aminopeptidase to a cysteine S-conjugate, and the β-elimination by cysteine S-conjugate β-lyase to an unstable thiol that yields a highly reactive electrophile.

Automatic matches of the figure's words to Homo sapiens gene names (unchecked): GGT1, NF2
